GyrA-GyrB DNA Gyrase complex
Organism: Escherichia coli K-12
Complex Portal accession: CPX-2177
Also called: gyrase; GyrAB complex; GyrA-GyrB heterotetramer
Assembly: Heterotetramer

A DNA gyrase of type IIA topoisomerase that negatively supercoils closed circular double-stranded DNA in an ATP-dependent manner and also catalyzes the interconversion of other topological isomers of double-stranded DNA rings, including catenanes and knotted rings. It alters DNA topology by effecting a transient double-strand break in the DNA backbone, cleaving both strands and passing the double helix through 3 pairs of N-gates formed by ATPase domains of the gyrB subunit and resealing the gaps. It facilitates DNA melting at oriC in order for replication initiation to take place. DNA Gyrase also removes the left-handed positive supercoiling generated in front of moving replication forks. Structure-guided deletion of a 170-amino acid insertion (Thr565 - Arg731) in gyrB greatly reduces the DNA binding, supercoiling and DNA-stimulated ATPase activities of gyrase.

Properties: Heterotetramer, consisting of two gyrA and two gyrB subunits. The n-terminal domain of gyrA contains the dimerisation domain and the active site tyrosine (Tyr-122) that forms a covalent intermediate with the DNA and is responsible for the cleavage and re-ligation activity of the gyrase. The N-terminal domain of gyrB dimerizes upon ATP binding, like a clamp and catalises ATPase hydrolysis while the C-terminal domain includes the two metal (Mg2+, Mn2+ or Ca2+) binding sites, interacts with the gyrA and plays a role in DNA binding. The metal ions form salt bridges with both the protein and the DNA. MW = 97 kDa (GyrA) MW = 90 kDa (GyrB)

Gene Ontology: DNA topoisomerase type II (ATP-hydrolyzing) activity (GO:0003918); DNA-dependent ATPase activity (GO:0008094); ATP binding (GO:0005524); DNA topological change (GO:0006265); DNA negative supercoiling activity (GO:0034335); supercoiled DNA binding (GO:0097100); DNA gyrase complex (GO:0120217)

Components:
1. magnesium(2+) (CHEBI:18420), 4 copies
2. sodium(1+) (CHEBI:29101), 2 copies
3. potassium(1+) (CHEBI:29103), 2 copies
4. gyrA (DNA gyrase subunit A, UniProt P0AES4), 2 copies
5. gyrB (DNA gyrase subunit B, UniProt P0AES6), 2 copies

EC: 5.99.1.3
PDB structures: 3nuh
ChEMBL targets: CHEMBL2094139
Evidence: physical interaction evidence used in manual assertion (ECO:0000353); intact:EBI-1770964
References: PMID 20675723, PMID 31666516